Relations of Homo sapiens RPS26P11 in Comparative Toxicogenomics Database, through Pathway Commons

RPS26P11 is affected by chloropicrin [PMID 26352163].